A compound

Properties
  Formula: C9H15NO3
  Exact mass: 185.1052
  Mol weight: 185.22

Reactions
  Ecgonine methyl ester + H2O <=> this compound + Methanol (R06729, EC 3.1.1.-)
  this compound <=> Pseudoecgonine (R06730, EC 5.1.-.-)

Pathways
  Tropane, piperidine and pyridine alkaloid biosynthesis (map00960)

Classification
  Phytochemical compounds > Alkaloids > Alkaloids derived from ornithine > Tropane alkaloids
  Narcotics and psychotropics in Japan [br08308.html] > Narcotics by Control Act Article 2 Table 1 (76 substances)

This compound is Ecgonine.
KEGG compound C10858

Cross-references
  CAS: 481-37-8
  PubChem: 13041
  KNApSAcK: C00002291
  NIKKAJI: J12.430C
